EXOC7 (exocyst complex component 7)
Signalling relations curated in SPIKE. Organism: Homo sapiens.

- Interacts with: RTN4IP1 (IP) [PMID 16189514]; ZC3H14 (Y2H) [PMID 16189514, 17145710]; IFT20 (Y2H) [PMID 16189514]; DISC1 (Y2H) [PMID 17043677, 17145710]; AKTIP (IP) [PMID 16169070]; USHBP1 (IP) [PMID 16189514, 16713569]; ACTN1 (IP) [PMID 16713569]; CCDC85B (Y2H) [PMID 16189514]; BBS7 [PMID 18000879]; HGS (IP) [PMID 16189514, 16713569]; PRPF19 (IP) [PMID 16189514]; BBS1 [PMID 18000879]